MNXR193925: reaction in the MetaNetX namespace

Reaction: N-acetyl-2,7-anhydro-alpha-neuraminate + H2O = N-acetyl-alpha-neuraminate
Mass and charge balanced.
Compounds:
- N-acetyl-2,7-anhydro-alpha-neuraminate (MNXM1104655; chebi:229228), C11H16NO8, charge -1, SMILES CC(=O)N[C@H]1[C@H]2O[C@@](C(=O)[O-])(C[C@@H]1O)O[C@@H]2[C@H](O)CO
- H2O (WATER; mnx:WATER), H2O, charge 0, SMILES [H]O[H]
- N-acetyl-alpha-neuraminate (MNXM1106048; chebi:58770), C11H18NO9, charge -1, SMILES CC(=O)N[C@H]1[C@H]([C@H](O)[C@H](O)CO)O[C@@](O)(C(=O)[O-])C[C@@H]1O
EC numbers: 4.2.1

The same reaction in each source database:
- MetaCyc RXN0-7367: N-acetyl-alpha-neuraminate <=> 2,7-anhydro-alpha-N-acetylneuraminate + H2O
- Rhea 78519: N-acetyl-2,7-anhydro-alpha-neuraminate + H2O = N-acetyl-alpha-neuraminate
